Organism: Pseudomonas aeruginosa PAO1
Location: Unknown
General function: negative regulation of protein secretion, protein secretion by the type III secretion system, cellular response to calcium ion
Specific function: chaperone binding

Protein: ExsE (exsE, PA1711)